Receptor: Drd4
Organism: Mus musculus
Protein name: Dopamine receptor D4

Ligands in cell-cell communication lists:
Bdnf (Neurotrophic factor BDNF precursor form): listed by Cain 2020, LIANA mouse consensus, OmniPath ligrecextra, Skelly 2018; PMID 32196115
5-HT-DOPA (made or released through Ddc): listed by CellChatDB v2; SerotoninDopamin signalling; non-protein signaling
Agt (Angiotensinogen): listed by NicheNet v1; predicted
Apln (Apelin): listed by NicheNet v1; predicted
Ccl19 (C-C motif chemokine 19): listed by NicheNet v1; predicted
Ccl20 (C-C motif chemokine 20): listed by NicheNet v1; predicted
Ccl21a (C-C motif chemokine 21a): listed by NicheNet v1; predicted
Ccl25 (C-C motif chemokine 25): listed by NicheNet v1; predicted
Ccl28 (C-C motif chemokine 28): listed by NicheNet v1; predicted
Ccl5 (C-C motif chemokine 5): listed by NicheNet v1; predicted
Cort (Cortistatin): listed by NicheNet v1; predicted
Cxcl1 (Growth-regulated alpha protein): listed by NicheNet v1; predicted
Cxcl10 (C-X-C motif chemokine 10): listed by NicheNet v1; predicted
Cxcl11 (C-X-C motif chemokine 11): listed by NicheNet v1; predicted
Cxcl12 (Stromal cell-derived factor 1): listed by NicheNet v1; predicted
Cxcl13 (C-X-C motif chemokine 13): listed by NicheNet v1; predicted
Cxcl16 (C-X-C motif chemokine 16): listed by NicheNet v1; predicted
Cxcl2 (C-X-C motif chemokine 2): listed by NicheNet v1; predicted
Cxcl5 (C-X-C motif chemokine 5): listed by NicheNet v1; predicted
Cxcl9 (C-X-C motif chemokine 9): listed by NicheNet v1; predicted
DA (made or released through Th+Ddc+Slc18a1+Slc18a2): listed by NeuronChatDB; Neurotransmitter
Ddc+Slc18a1: listed by CellChatDB v2; Dopamine signalling; non-protein signaling; PMID 33750903, 35679960, 15521361
Ddc+Slc18a2: listed by CellChatDB v2; Dopamine signalling; non-protein signaling; PMID 33750903, 35679960, 15521361
Ddc+Slc6a3: listed by CellChatDB v2; Dopamine signalling; non-protein signaling; PMID 33750903, 35679960, 15521361
Dopamine: listed by MEBOCOST; metabolite receptor; PMID 18366720, 23717434, 30967134, 15627814, 12624717, 15292670, 16182111, 21615938, 22725835, 22356182, 22575564, 12707943, 27217152, 33868590, 14605948, 17466074, 16930369, 19931559
Gal (Galanin peptides): listed by NicheNet v1; predicted
Gm13306: listed by NicheNet v1; predicted
Hc: listed by NicheNet v1; predicted
Insl5 (Insulin-like peptide INSL5): listed by NicheNet v1; predicted
Npy (Pro-neuropeptide Y): listed by NicheNet v1; predicted
Pdyn (Proenkephalin-B): listed by NicheNet v1; predicted
Penk (Proenkephalin-A): listed by NicheNet v1; predicted
Pf4 (Platelet factor 4): listed by NicheNet v1; predicted
Pmch (Pro-MCH): listed by NicheNet v1; predicted
Pnoc (Prepronociceptin): listed by NicheNet v1; predicted
Pomc (Pro-opiomelanocortin): listed by NicheNet v1; predicted
Ppbp: listed by NicheNet v1; predicted
Ppy (Pancreatic polypeptide prohormone): listed by NicheNet v1; predicted
Pyy (Peptide YY): listed by NicheNet v1; predicted
Rln3 (Relaxin-3): listed by NicheNet v1; predicted
Saa1 (Serum amyloid A-1 protein): listed by NicheNet v1; predicted
Sst (Somatostatin): listed by NicheNet v1; predicted